Catching a (Double-Strand) Break: The Rad51 and Dmc1 Strand Exchange Proteins Can Co-occupy Both Ends of a Meiotic DNA Double-Strand Break
Catching a (Double-Strand) Break: The Rad51 and Dmc1 Strand Exchange Proteins Can Co-occupy Both Ends of a Meiotic DNA Double-Strand Break. Amy J. MacQueen. PLoS Genet. 2015 Dec;11(12):e1005741. PMC4699915, F1

Illustration depicts steps involved in the repair of meiotic DSBs. A DSB is suffered by one DNA duplex (chromatid) of a replicated parental chromosome (in this case, the “Mom” chromosome, green). 5′ termini on either side of the DSB are resected, and 3′ ssDNA tails assemble with the RecA homologs Rad51 (gray) and Dmc1 (pink) to create nucleoprotein filaments competent for strand invasion and exchange with a homologous duplex DNA. Available templates for repair include the sister (green) or either of two homologous chromatids (blue, “Dad” chromosome). The abbreviated pathway on the far left depicts a model based on the idea that Rad51 and Dmc1 assemble differentially on opposite 3′ termini corresponding to a single DSB. Data presented in Brown et al. [] suggest instead that opposite 3′ termini corresponding to a DSB often load both Rad51 and Dmc1 (pathway at right). Strand invasion by one 3′ end followed by DNA synthesis can lead to a Holliday Junction structure. It remains to be determined whether opposite ends exhibit asymmetric behavior despite their equivalence in terms of Dmc1 and/or Rad51 loading—for example, whether one 3′ end is selectively released to initiate a search for a homologous duplex DNA (left branch) or alternatively whether both 3′ ends at a DSB exhibit equivalent homology search behavior (right branch).
